Regulator: ID3
Type: protein
Organism: Homo sapiens
Identifier: Q02535
Protein name: DNA-binding protein inhibitor ID-3

Targets:
- ID3 down-regulates the activity of MYOD/E12E47 (complex) by binding. PMID 9242638
- ID3 down-regulates the activity of MYOD/E2-2 (complex) by binding. PMID 9242638
- ID3 down-regulates the activity of MYOD/HEB (complex) by binding. PMID 9242638
- ID3 down-regulates the activity of TCF12 by binding; target in MYOD/HEB. PMID 9242638
- ID3 down-regulates the activity of TCF3 by binding; target in MYOD/E12E47. PMID 9242638
- ID3 down-regulates the activity of TCF4 by binding; target in MYOD/E2-2. PMID 9242638